Arabidopsis thaliana: enzymatic reactions outside pathways, EC 3.8

Source: AraCyc

Reactions:
- H2O + a 1-haloalkane <=> a primary alcohol + a halide anion (EC 3.8.1.5; HALOALKANE-DEHALOGENASE-RXN)
   enzyme: haloalkane dehalogenase, encoded by AT4G12830.1, AT1G80280.1, AT1G52510.1; evidence: computational
